Pathway figure: Hh signaling pathway transduction
Paper: The role of hedgehog signaling in gastric cancer: molecular mechanisms, clinical potential, and perspective. Yan Xu, et al. Cell Commun Signal. 2019;17:157. PMC6882007, F1
Automatic matches of the figure's words to Homo sapiens gene names (unchecked): SUFU, KIF7, SMO

Caption: Hh signaling pathway transduction. a In the absence of Hh ligands, PTCH is located in the primary cilium and suppresses SMO activation by preventing SMO localization to and accumulation in the cilium. The GLI transcription factors are phosphorylated and processed into transcriptional repressors (GLI R) by several protein mediators (PKA, CK1, and GSK3β). GLI R translocates into the nucleus and inhibits transcription. b When an Hh ligand binds to PTCH, the inhibition of SMO is relieved, allowing dissociation of GLI transcription factors from KIF7 and SUFU. Transcriptional activators (GLI1/2 A) then enter the nucleus to induce expression of Hh target genes. Figure created with BioRender
